Organism: Treponema denticola (strain ATCC 35405 / DSM 14222 / CIP 103919 / JCM 8153 / KCTC 15104)

Sub-pathway: dUMP from dCTP (dUTP route)
Step 2 of 2: Deoxyuridine 5'-triphosphate nucleotidohydrolase, gene dut (TDE_1042), UniProt P61912, EC 3.6.1.23
  dUTP + H2O = dUMP + diphosphate + H(+) [RHEA:10248]
  Cofactors: Mg(2+)
  Function: This enzyme is involved in nucleotide metabolism: it produces dUMP, the immediate precursor of thymidine nucleotides and it decreases the intracellular concentration of dUTP so that uracil cannot be incorporated into DNA.
  Evidence for the pathway: by sequence model

Pathway: dUMP biosynthesis (pyrimidine metabolism) in Treponema denticola (strain ATCC 35405 / DSM 14222 / CIP 103919 / JCM 8153 / KCTC 15104).
